Equation: L-methionyl-[protein] + [thioredoxin]-disulfide + H2O = L-methionyl-(R)-S-oxide-[protein] + [thioredoxin]-dithiol
Left side:
- L-methionyl-[protein]: GENERIC:12313; reactive part L-methionine residue (CHEBI:16044)
- [thioredoxin]-disulfide: GENERIC:10700; reactive part L-cystine residue (CHEBI:50058, position n/n+3)
- H2O [water]: CHEBI:15377; formula H2O, charge 0; SMILES O
Right side:
- L-methionyl-(R)-S-oxide-[protein]: GENERIC:12314; reactive part L-methionine (R)-S-oxide residue (CHEBI:45764)
- [thioredoxin]-dithiol: GENERIC:10698; reactive part L-cysteine residue (CHEBI:29950, position n); reactive part L-cysteine residue (CHEBI:29950, position n+3)
Reaction SMILES (left to right): *N[C@@H](CCSC)C(*)=O.*N[C@@H](CSSC[C@H](N*)C(*)=O)C(*)=O.[H]O[H]>>*N[C@@H](CC[S@@](C)=O)C(*)=O.*N[C@@H](CS)C(*)=O.*N[C@@H](CS)C(*)=O
Status: approved, chemically balanced.

Enzymes curated in Swiss-Prot (240 proteins, 214 organisms):
- Arabidopsis thaliana (Mouse-ear cress): MSRB8 (O49707); MSRB9 (Q84JT6); MSRB6 (Q8GWF4); MSRB7 (Q8VY86); MSRB2 (Q9C5C8; experimental; PMID:15923321, PMID:17761174, PMID:19457862); MSRB1 (Q9C8M2; experimental; PMID:15923321, PMID:17761174, PMID:19457862); MSRB4 (Q9M0Z5); MSRB3 (Q9M0Z6); MSRB5 (Q9ZS91)
- Drosophila melanogaster (Fruit fly): SelR (Q8INK9; experimental; PMID:11929995, PMID:24212093)
- Escherichia coli (strain K12): msrB (P0A746; experimental; PMID:16251365)
- Mus musculus (Mouse): Msrb2 (Q78J03; by similarity); Msrb3 (Q8BU85; by similarity); Msrb1 (Q9JLC3; experimental; PMID:11929995, PMID:23911929)
- Oryza sativa subsp. japonica (Rice): MSRB1 (Q0DC89; experimental; PMID:19415325); MSRB5 (Q10L32); MSRB3 (Q6AUK5)
- Saccharomyces cerevisiae (strain ATCC 204508 / S288c) (Baker's yeast): MXR2 (P25566; physiological direction right-to-left; experimental; PMID:15141092)
- Staphylococcus aureus (strain NCTC 8325 / PS 47): msrB (P0A088; experimental; PMID:11700354, PMID:11779133)
- Streptococcus pneumoniae (strain ATCC BAA-255 / R6): msrAB1 (P0A3R0; experimental; PMID:8755589); msrAB2 (P65444)
- Acaryochloris marina (strain MBIC 11017): msrB (B0BYW4; by sequence model)
- Acinetobacter baumannii (strain AB0057): msrB (B7I415; by sequence model)
- Acinetobacter baumannii (strain AB307-0294): msrB (B7H3X2; by sequence model)
- Acinetobacter baumannii (strain ACICU): msrB (B2HYT2; by sequence model)
- Acinetobacter baumannii (strain ATCC 17978 / DSM 105126 / CIP 53.77 / LMG 1025 / NCDC KC755 / 5377): msrB (A3M4Q3; by sequence model)
- Acinetobacter baumannii (strain AYE): msrB (B0VC45; by sequence model)
- Acinetobacter baumannii (strain SDF): msrB (B0VR86; by sequence model)
- Acinetobacter baylyi (strain ATCC 33305 / BD413 / ADP1): msrB (Q6FAL8; by sequence model)
- Aggregatibacter actinomycetemcomitans (Actinobacillus actinomycetemcomitans) (Haemophilus actinomycetemcomitans): msrAB (Q9AL99)
- Agrobacterium fabrum (strain C58 / ATCC 33970) (Agrobacterium tumefaciens (strain C58)): msrB (Q8UGX7; by sequence model)
- Alkalilimnicola ehrlichii (strain ATCC BAA-1101 / DSM 17681 / MLHE-1): msrB (Q0A706; by sequence model)
- Alteromonas mediterranea (strain DSM 17117 / CIP 110805 / LMG 28347 / Deep ecotype): msrB (B4RUW0; by sequence model)
- Azotobacter vinelandii (strain DJ / ATCC BAA-1303): msrB (C1DRM1; by sequence model)
- Bacillus licheniformis (strain ATCC 14580 / DSM 13 / JCM 2505 / CCUG 7422 / NBRC 12200 / NCIMB 9375 / NCTC 10341 / NRRL NRS-1264 / Gibson 46): msrB (Q65ID2; by sequence model)
- Bacillus pumilus (strain SAFR-032): msrB (A8FEA3; by sequence model)
- Bacillus subtilis (strain 168): msrB (P54155; by sequence model)
- Bacillus velezensis (strain DSM 23117 / BGSC 10A6 / LMG 26770 / FZB42) (Bacillus amyloliquefaciens subsp. plantarum): msrB (A7Z5S1; by sequence model)
- Bos taurus (Bovine): MSRB1 (Q3MHL9; by similarity)
- Bradyrhizobium diazoefficiens (strain JCM 10833 / BCRC 13528 / IAM 13628 / NBRC 14792 / USDA 110): msrB (Q89EM9; by sequence model)
- Brucella melitensis biotype 1 (strain ATCC 23456 / CCUG 17765 / NCTC 10094 / 16M): msrB (P65447; by sequence model)
- Brucella suis biovar 1 (strain 1330): msrB (P65448; by sequence model)
- Burkholderia ambifaria (strain ATCC BAA-244 / DSM 16087 / CCUG 44356 / LMG 19182 / AMMD) (Burkholderia cepacia (strain AMMD)): msrB (Q0BEH0; by sequence model)
- Burkholderia ambifaria (strain MC40-6): msrB (B1YRN6; by sequence model)
- Burkholderia cenocepacia (strain ATCC BAA-245 / DSM 16553 / LMG 16656 / NCTC 13227 / J2315 / CF5610) (Burkholderia cepacia (strain J2315)): msrB (B4EBK9; by sequence model)
- Burkholderia cenocepacia (strain HI2424): msrB (A0K833; by sequence model)
- Burkholderia lata (strain ATCC 17760 / DSM 23089 / LMG 22485 / NCIMB 9086 / R18194 / 383): msrB (Q39FG2; by sequence model)
- Burkholderia mallei (strain ATCC 23344): msrB (Q62JM6; by sequence model)
- Burkholderia mallei (strain NCTC 10229): msrB (A2SBI6; by sequence model)
- Burkholderia mallei (strain SAVP1): msrB (A1V4U8; by sequence model)
- Burkholderia multivorans (strain ATCC 17616 / 249): msrB (A9AJS6; by sequence model)
- Burkholderia orbicola (strain AU 1054): msrB (Q1BH71; by sequence model)
- Burkholderia orbicola (strain MC0-3): msrB (B1JTT6; by sequence model)
- Burkholderia pseudomallei (strain 1710b): msrB (Q3JRF0; by sequence model)
- Burkholderia pseudomallei (strain K96243): msrB (Q63V23; by sequence model)
- Burkholderia thailandensis (strain ATCC 700388 / DSM 13276 / CCUG 48851 / CIP 106301 / E264): msrB (Q2SWN9; by sequence model)
- Burkholderia vietnamiensis (strain G4 / LMG 22486) (Burkholderia cepacia (strain R1808)): msrB (A4JEZ1; by sequence model)
- Caenorhabditis elegans: F44E2.6 (P34436; by similarity)
- Campylobacter fetus: msrAB (Q93KF3)
- Caulobacter vibrioides (strain ATCC 19089 / CIP 103742 / CB 15) (Caulobacter crescentus): msrB (Q9A6B1; by sequence model)
- Caulobacter vibrioides (strain NA1000 / CB15N) (Caulobacter crescentus): msrB (B8GY23; by sequence model)
- Cellvibrio japonicus (strain Ueda107) (Pseudomonas fluorescens subsp. cellulosa): msrB (B3PK10; by sequence model)
- Chromohalobacter israelensis (strain ATCC BAA-138 / DSM 3043 / CIP 106854 / NCIMB 13768 / 1H11) (Chromohalobacter salexigens): msrB (Q1QXV3; by sequence model)
- Clostridium acetobutylicum (strain ATCC 824 / DSM 792 / JCM 1419 / IAM 19013 / LMG 5710 / NBRC 13948 / NRRL B-527 / VKM B-1787 / 2291 / W): msrB (Q97IU0; by sequence model)
- Clostridium perfringens (strain 13 / Type A): msrB (Q8XJZ6; by sequence model)
- Clostridium perfringens (strain ATCC 13124 / DSM 756 / JCM 1290 / NCIMB 6125 / NCTC 8237 / Type A): msrB (Q0TPZ6; by sequence model)
- Clostridium perfringens (strain SM101 / Type A): msrB (Q0SSL4; by sequence model)
- Danio rerio (Zebrafish) (Brachydanio rerio): msrb2 (Q6NW52; by similarity); msrb1 (Q802G6; by similarity)
- Dechloromonas aromatica (strain RCB): msrB (Q47EU6; by sequence model)
- Deinococcus radiodurans (strain ATCC 13939 / DSM 20539 / JCM 16871 / CCUG 27074 / LMG 4051 / NBRC 15346 / NCIMB 9279 / VKM B-1422 / R1): msrB (Q9RUK6; by sequence model)
- Ectopseudomonas mendocina (strain ymp) (Pseudomonas mendocina): msrB (A4XVB1; by sequence model)
- Enterococcus faecalis (Streptococcus faecalis): msrAB (P86890; by similarity)
- Enterococcus faecalis (strain ATCC 700802 / V583): msrB (P0DM32; by sequence model)
- Enterococcus faecalis (strain TX4000 / JH2-2): msrB (E6ESW1; by sequence model)
- Erwinia tasmaniensis (strain DSM 17950 / CFBP 7177 / CIP 109463 / NCPPB 4357 / Et1/99): msrB (B2VJ36; by sequence model)
- Escherichia coli (strain 55989 / EAEC): msrB (B7L6Q3; by sequence model)
- Escherichia coli (strain ATCC 8739 / DSM 1576 / NBRC 3972 / NCIMB 8545 / WDCM 00012 / Crooks): msrB (B1IPF3; by sequence model)
- Escherichia coli (strain K12 / DH10B): msrB (B1XGN8; by sequence model)
- Escherichia coli (strain K12 / MC4100 / BW2952): msrB (C4ZZD4; by sequence model)
- Escherichia coli (strain SE11): msrB (B6IBJ9; by sequence model)
- Escherichia coli (strain SMS-3-5 / SECEC): msrB (B1LDV3; by sequence model)
- Escherichia coli O127:H6 (strain E2348/69 / EPEC): msrB (B7USF8; by sequence model)
- Escherichia coli O139:H28 (strain E24377A / ETEC): msrB (A7ZMP8; by sequence model)
- Escherichia coli O157:H7: msrB (P0A748)
- Escherichia coli O157:H7 (strain EC4115 / EHEC): msrB (B5YQ71; by sequence model)
- Escherichia coli O17:K52:H18 (strain UMN026 / ExPEC): msrB (B7N5B4; by sequence model)
- Escherichia coli O45:K1 (strain S88 / ExPEC): msrB (B7MAY9; by sequence model)
- Escherichia coli O6:H1 (strain CFT073 / ATCC 700928 / UPEC): msrB (P0A747)
- Escherichia coli O6:K15:H31 (strain 536 / UPEC): msrB (Q0TH50; by sequence model)
- Escherichia coli O7:K1 (strain IAI39 / ExPEC): msrB (B7NSZ8; by sequence model)
- Escherichia coli O8 (strain IAI1): msrB (B7M1J2; by sequence model)
- Escherichia coli O81 (strain ED1a): msrB (B7MVQ9; by sequence model)
- Escherichia coli O9:H4 (strain HS): msrB (A8A0X0; by sequence model)
- Escherichia fergusonii (strain ATCC 35469 / DSM 13698 / CCUG 18766 / IAM 14443 / JCM 21226 / LMG 7866 / NBRC 102419 / NCTC 12128 / CDC 0568-73): msrB (B7LQ21; by sequence model)
- Haemophilus influenzae (strain ATCC 51907 / DSM 11121 / KW20 / Rd): msrAB (P45213)
- Hahella chejuensis (strain KCTC 2396): msrB (Q2SJP9; by sequence model)
- Halalkalibacterium halodurans (strain ATCC BAA-125 / DSM 18197 / FERM 7344 / JCM 9153 / C-125) (Bacillus halodurans): msrB (Q9KCX2; by sequence model)
- Hathewaya histolytica (Clostridium histolyticum): msrB (Q9ZNJ9; by sequence model)
- Helicobacter pylori (strain ATCC 700392 / 26695) (Campylobacter pylori): msrAB (O25011)
- Helicobacter pylori (strain J99 / ATCC 700824) (Campylobacter pylori J99): msrAB (Q9ZMK8)
- Herminiimonas arsenicoxydans: msrB (A4G5V5; by sequence model)
- Homo sapiens (Human): MSRB3 (Q8IXL7; by similarity); MSRB1 (Q9NZV6; by similarity); MSRB2 (Q9Y3D2; by similarity)
- Klebsiella pneumoniae subsp. pneumoniae (strain ATCC 700721 / MGH 78578): msrB (A6T7R0; by sequence model)
- Klebsiella variicola (strain 342) (Klebsiella pneumoniae): msrB (B5XS71; by sequence model)
- Lactiplantibacillus plantarum (strain ATCC BAA-793 / NCIMB 8826 / WCFS1) (Lactobacillus plantarum): msrB (Q88W33; by sequence model)
- Lactococcus lactis subsp. cremoris (strain MG1363): msrB (A2RHS0; by sequence model)
- Lactococcus lactis subsp. cremoris (strain SK11): msrB (Q032Q9; by sequence model)
- Lactococcus lactis subsp. lactis (strain IL1403) (Streptococcus lactis): msrB (Q9CJ17; by sequence model)
- Leifsonia xyli subsp. xyli (strain CTCB07): msrB (Q6ADJ8; by sequence model)
- Leptospira interrogans serogroup Icterohaemorrhagiae serovar Lai (strain 56601): msrB (Q8F7W8; by sequence model)
- Leptospira interrogans serogroup Icterohaemorrhagiae serovar copenhageni (strain Fiocruz L1-130): msrB (Q72NN2; by sequence model)
- Ligilactobacillus salivarius (strain UCC118) (Lactobacillus salivarius): msrB (Q1WVT3; by sequence model)
- Listeria innocua serovar 6a (strain ATCC BAA-680 / CLIP 11262): msrB (Q92AE9; by sequence model)
- Listeria monocytogenes serotype 4a (strain HCC23): msrB (B8DDP3; by sequence model)
- Listeria monocytogenes serotype 4b (strain CLIP80459): msrB (C1KWF8; by sequence model)
- Listeria monocytogenes serotype 4b (strain F2365): msrB (Q71YF7; by sequence model)
- Listeria monocytogenes serovar 1/2a (strain ATCC BAA-679 / EGD-e): msrB (Q8Y641; by sequence model)
- Listeria welshimeri serovar 6b (strain ATCC 35897 / DSM 20650 / CCUG 15529 / CIP 8149 / NCTC 11857 / SLCC 5334 / V8): msrB (A0AJW4; by sequence model)
- Lysinibacillus sphaericus (strain C3-41): msrB (B1HZH4; by sequence model)
- Methanosarcina barkeri (strain Fusaro / DSM 804): msrB (Q46EH1; by sequence model)
- Methanosarcina mazei (strain ATCC BAA-159 / DSM 3647 / Goe1 / Go1 / JCM 11833 / OCM 88) (Methanosarcina frisia): msrB (Q8PWF5; by sequence model)
- Methanothermobacter thermautotrophicus (strain ATCC 29096 / DSM 1053 / JCM 10044 / NBRC 100330 / Delta H) (Methanobacterium thermoautotrophicum): msrB (O26807; by sequence model)
- Methylibium petroleiphilum (strain ATCC BAA-1232 / LMG 22953 / PM1): msrB (A2SGN7; by sequence model)
- Mycoplasmoides genitalium (strain ATCC 33530 / DSM 19775 / NCTC 10195 / G37) (Mycoplasma genitalium): msrB (P47686; by sequence model)
- Mycoplasmoides pneumoniae (strain ATCC 29342 / M129 / Subtype 1) (Mycoplasma pneumoniae): msrB (P75129; by sequence model)
- Neisseria gonorrhoeae: msrAB (P14930)
- Neisseria meningitidis serogroup A / serotype 4A (strain DSM 15465 / Z2491): msrAB (Q9JWM8)
- Neisseria meningitidis serogroup B (strain ATCC BAA-335 / MC58): msrAB (Q9K1N8)
- Nitratidesulfovibrio vulgaris (strain ATCC 29579 / DSM 644 / CCUG 34227 / NCIMB 8303 / VKM B-1760 / Hildenborough) (Desulfovibrio vulgaris): msrB (Q72EK2; by sequence model)
- Pasteurella multocida (strain Pm70): msrB (Q9CMB1; by sequence model)
- Pectobacterium atrosepticum (strain SCRI 1043 / ATCC BAA-672) (Erwinia carotovora subsp. atroseptica): msrB (Q6D4P7; by sequence model)
- Pectobacterium carotovorum subsp. carotovorum (strain PC1): msrB (C6DGV8; by sequence model)
- Photorhabdus laumondii subsp. laumondii (strain DSM 15139 / CIP 105565 / TT01) (Photorhabdus luminescens subsp. laumondii): msrB (Q7N400; by sequence model)
- Polaromonas naphthalenivorans (strain CJ2): msrB (A1VNB7; by sequence model)
- Polaromonas sp. (strain JS666 / ATCC BAA-500): msrB (Q12AE4; by sequence model)
- Pongo abelii (Sumatran orangutan) (Pongo pygmaeus abelii): MSRB1 (Q5R869; by similarity); MSRB3 (Q5R930; by similarity)
- Pseudomonas aeruginosa (strain ATCC 15692 / DSM 22644 / CIP 104116 / JCM 14847 / LMG 12228 / 1C / PRS 101 / PAO1): msrB (Q9I016; by sequence model)
- Pseudomonas aeruginosa (strain LESB58): msrB (B7UUZ9; by sequence model)
- Pseudomonas aeruginosa (strain UCBPP-PA14): msrB (Q02NZ0; by sequence model)
- Pseudomonas entomophila (strain DSM 28517 / CCUG 61470 / CECT 7985 / L48): msrB (Q1ID16; by sequence model)
- Pseudomonas fluorescens (strain ATCC BAA-477 / NRRL B-23932 / Pf-5): msrB (Q4K8U5; by sequence model)
- Pseudomonas fluorescens (strain Pf0-1): msrB (Q3K935; by sequence model)
- Pseudomonas fluorescens (strain SBW25): msrB (C3K735; by sequence model)
- Pseudomonas paraeruginosa (strain DSM 24068 / PA7) (Pseudomonas aeruginosa (strain PA7)): msrB (A6V3R3; by sequence model)
- Pseudomonas putida (strain ATCC 47054 / DSM 6125 / CFBP 8728 / NCIMB 11950 / KT2440): msrB (Q88LQ6; by sequence model)
- Pseudomonas putida (strain ATCC 700007 / DSM 6899 / JCM 31910 / BCRC 17059 / LMG 24140 / F1): msrB (A5W756; by sequence model)
- Pseudomonas putida (strain GB-1): msrB (B0KUQ0; by sequence model)
- Pseudomonas putida (strain W619): msrB (B1J4W5; by sequence model)
- Pseudomonas savastanoi pv. phaseolicola (strain 1448A / Race 6) (Pseudomonas syringae pv. phaseolicola (strain 1448A / Race 6)): msrB (Q48FR2; by sequence model)
- Pseudomonas syringae pv. syringae (strain B728a): msrB (Q4ZQC6; by sequence model)
- Pseudomonas syringae pv. tomato (strain ATCC BAA-871 / DC3000): msrB (Q885Q1; by sequence model)
- Ralstonia nicotianae (strain ATCC BAA-1114 / GMI1000) (Ralstonia solanacearum): msrB (Q8XYL1; by sequence model)
- Rattus norvegicus (Rat): Msrb2 (Q4FZX5; by similarity); Msrb1 (Q52KJ8; by similarity)
- Rhizobium meliloti (strain 1021) (Ensifer meliloti) (Sinorhizobium meliloti): msrB1 (Q92RA4); msrB2 (Q92Y46)
- Saccharophagus degradans (strain 2-40 / ATCC 43961 / DSM 17024): msrB (Q21LK2; by sequence model)
- Salmonella agona (strain SL483): msrB (B5F860; by sequence model)
- Salmonella arizonae (strain ATCC BAA-731 / CDC346-86 / RSK2980): msrB (A9MFH4; by sequence model)
- Salmonella dublin (strain CT_02021853): msrB (B5FJF9; by sequence model)
- Salmonella heidelberg (strain SL476): msrB (B4TGC8; by sequence model)
- Salmonella newport (strain SL254): msrB (B4T3Y1; by sequence model)
- Salmonella paratyphi B (strain ATCC BAA-1250 / SPB7): msrB (A9N292; by sequence model)
- Salmonella schwarzengrund (strain CVM19633): msrB (B4TUA8; by sequence model)
- Salmonella typhi: msrB (P65450; by sequence model)
- Salmonella typhimurium (strain LT2 / SGSC1412 / ATCC 700720): msrB (P65449; by sequence model)
- Serratia proteamaculans (strain 568): msrB (A8GFD8; by sequence model)
- Shigella boydii serotype 4 (strain Sb227): msrB (Q321R4; by sequence model)
- Shigella dysenteriae serotype 1 (strain Sd197): msrB (Q32GC7; by sequence model)
- Shigella flexneri: msrB (Q83L66; by sequence model)
- Shigella flexneri serotype 5b (strain 8401): msrB (Q0T4Y5; by sequence model)
- Shigella sonnei (strain Ss046): msrB (Q3Z2B6; by sequence model)
- Shouchella clausii (strain KSM-K16) (Alkalihalobacillus clausii): msrB (Q5WH73; by sequence model)
- Staphylococcus aureus (strain JH1): msrB (A6U1P3; by sequence model)
- Staphylococcus aureus (strain JH9): msrB (A5ISV4; by sequence model)
- Staphylococcus aureus (strain MRSA252): msrB (Q6GGY4; by sequence model)
- Staphylococcus aureus (strain MSSA476): msrB (Q6G9D8; by sequence model)
- Staphylococcus aureus (strain MW2): msrB (P0A087)
- Staphylococcus aureus (strain Mu3 / ATCC 700698): msrB (A7X2A9; by sequence model)
- Staphylococcus aureus (strain Mu50 / ATCC 700699): msrB (P65451; by sequence model)
- Staphylococcus aureus (strain N315): msrB (P99065; by sequence model)
- Staphylococcus aureus (strain Newman): msrB (A6QGX4; by sequence model)
- Staphylococcus aureus (strain USA300 / TCH1516): msrB (A8Z402; by sequence model)
- Staphylococcus aureus (strain USA300): msrB (Q2FH15; by sequence model)
- Staphylococcus aureus (strain bovine RF122 / ET3-1): msrB (Q2YY44; by sequence model)
- Staphylococcus carnosus (strain TM300): msrB (B9DNY9; by sequence model)
- Staphylococcus epidermidis (strain ATCC 12228 / FDA PCI 1200): msrB (Q8CSK6; by sequence model)
- Staphylococcus epidermidis (strain ATCC 35984 / DSM 28319 / BCRC 17069 / CCUG 31568 / BM 3577 / RP62A): msrB (Q5HPB4; by sequence model)
- Staphylococcus haemolyticus (strain JCSC1435): msrB (Q4L6D3; by sequence model)
- Staphylococcus saprophyticus subsp. saprophyticus (strain ATCC 15305 / DSM 20229 / NCIMB 8711 / NCTC 7292 / S-41): msrB (Q49XN4; by sequence model)
- Streptococcus agalactiae serotype III (strain NEM316): msrB (Q8E5Q9; by sequence model)
- Streptococcus agalactiae serotype Ia (strain ATCC 27591 / A909 / CDC SS700): msrB (Q3K1F5; by sequence model)
- Streptococcus agalactiae serotype V (strain ATCC BAA-611 / 2603 V/R): msrB (Q8E026; by sequence model)
- Streptococcus equi subsp. equi (strain 4047): msrB (C0M8H8; by sequence model)
- Streptococcus equi subsp. zooepidemicus (strain H70): msrB (C0MDV8; by sequence model)
- Streptococcus gordonii (strain Challis / ATCC 35105 / BCRC 15272 / CH1 / DL1 / V288): msrAB (Q9LAM9)
- Streptococcus pneumoniae serotype 4 (strain ATCC BAA-334 / TIGR4): msrAB1 (P0A3Q9); msrAB2 (P65443)
- Streptococcus pyogenes serotype M1: msrAB (Q99YT1); msrB (Q99ZV6; by sequence model)
- Streptococcus pyogenes serotype M18 (strain MGAS8232): msrAB (Q8P046); msrB (Q8P172; by sequence model)
- Streptococcus pyogenes serotype M3 (strain ATCC BAA-595 / MGAS315): msrAB (P0DC40); msrB (P0DC42; by sequence model)
- Streptococcus pyogenes serotype M3 (strain SSI-1): msrAB (P0DC41); msrB (P0DC43; by sequence model)
- Streptococcus pyogenes serotype M6 (strain ATCC BAA-946 / MGAS10394): msrAB (Q5XAX5); msrB (Q5XCD0; by sequence model)
- Sus scrofa (Pig): MSRB1 (A1E952; by similarity)
- Synechococcus sp. (strain RCC307): msrB (A5GQT3; by sequence model)
- Teredinibacter turnerae (strain ATCC 39867 / T7901): msrB (C5BR54; by sequence model)
- Thermosynechococcus vestitus (strain NIES-2133 / IAM M-273 / BP-1): msrB (Q8DJK9; by sequence model)
- Thioalkalivibrio sulfidiphilus (strain HL-EbGR7): msrB (B8GMG5; by sequence model)
- Thiobacillus denitrificans (strain ATCC 25259 / T1): msrB (Q3SJU1; by sequence model)
- Treponema pallidum (strain DSM 117211 / Nichols): msrAB (O83641)
- Variovorax paradoxus (strain S110): msrB (C5CNS9; by sequence model)
- Vibrio cholerae serotype O1 (strain ATCC 39315 / El Tor Inaba N16961): msrAB (Q9KLX6); msrB (Q9KQK0; by sequence model)
- Vibrio cholerae serotype O1 (strain ATCC 39541 / Classical Ogawa 395 / O395): msrB (A5F6R2; by sequence model)
- Vibrio cholerae serotype O1 (strain M66-2): msrB (C3LNU9; by sequence model)
- Vibrio parahaemolyticus serotype O3:K6 (strain RIMD 2210633): msrB (Q87MS5; by sequence model)
- Vibrio vulnificus (strain CMCP6): msrB (Q8D849; by sequence model)
- Vibrio vulnificus (strain YJ016): msrB (Q7MMC4; by sequence model)
- Xylella fastidiosa (strain 9a5c): msrB (Q9PF29; by sequence model)
- Xylella fastidiosa (strain M23): msrB (B2I8Y4; by sequence model)
- Xylella fastidiosa (strain Temecula1 / ATCC 700964): msrB (Q87AJ9)
- Yersinia enterocolitica serotype O:8 / biotype 1B (strain NCTC 13174 / 8081): msrB (A1JQG8; by sequence model)
- Yersinia pestis: msrB (Q8ZEK7; by sequence model)
- Yersinia pestis (strain Pestoides F): msrB (A4TJB4; by sequence model)
- Yersinia pestis bv. Antiqua (strain Angola): msrB (A9R9C4; by sequence model)
- Yersinia pestis bv. Antiqua (strain Antiqua): msrB (Q1C7U0; by sequence model)
- Yersinia pestis bv. Antiqua (strain Nepal516): msrB (Q1CJ76; by sequence model)
- Yersinia pseudotuberculosis serotype I (strain IP32953): msrB (Q66AP6; by sequence model)
- Yersinia pseudotuberculosis serotype IB (strain PB1/+): msrB (B2K3R4; by sequence model)
- Yersinia pseudotuberculosis serotype O:1b (strain IP 31758): msrB (A7FI81; by sequence model)
- Yersinia pseudotuberculosis serotype O:3 (strain YPIII): msrB (B1JLG2; by sequence model)

Literature: PMID:15680230, PMID:12837786, PMID:15680231, PMID:11812798, PMID:15680228, PMID:15680233, PMID:11779133

Enzyme classification: EC 1.8.4.12, peptide-methionine (R)-S-oxide reductase
Gene Ontology function: GO:0033743 peptide-methionine (R)-S-oxide reductase activity
Cross-references: EcoCyc 1.8.4.12-RXN; MetaCyc 1.8.4.12-RXN; KEGG R07607
Rhea entry RHEA:24164.
